# Mixed Oligodendroglioma-Ependymoma
Organism: Homo sapiens
Source: DisGeNet, disease

Members (6):
1. DTX1, GDNF, HES1, HEY1, IDH1, IDH2